MNXR181355: alcohol dehydrogenase [NAD(P)+]

Reaction: (+)-neomenthol (MNXM3117) + NADP(+) (MNXM5) = decanal (MNXM7260) + NADPH (MNXM738702)
Not balanced or not checked.
EC numbers: 1.1.1.71 (alcohol dehydrogenase [NAD(P)(+)])

The same reaction in each source database:
- ModelSEED rxn36020 (alcohol dehydrogenase [NAD(P)+]; ALCOHOL-DEHYDROGENASE-NADP+-RXN.c.metaexp.CPD-1905_CPD-8490_NADP_NADPH; alcohol dehydrogenase [NAD(P)]; alcohol:NAD(P)+ oxidoreductase; aldehyde reductase (NADPH/NADH); retinal reductase): NADP + H+ + (+)-Neomenthol = NADPH + Decanal
